DHPS (Deoxyhypusine synthase, DHPS, UniProt P49366)

Organism: Homo sapiens
Modifications: Spermidine on DHPS
EC: 2.5.1.46

Function:
Catalyzes the NAD-dependent oxidative cleavage of spermidine and the subsequent transfer of the butylamine moiety of spermidine to the epsilon-amino group of a specific lysine residue of the eIF-5A precursor protein to form the intermediate deoxyhypusine residue.

Reactions catalysed:
Translation Off => Translation On
eukaryotic initiation elongation factor 5A => DEOXYHYPUSINE EUKARYOTIC INITIATION ELONGATION FACTOR 5A
eukaryotic initiation elongation factor 5A1 => DEOXYHYPUSINE EUKARYOTIC INITIATION ELONGATION FACTOR 5A1
eukaryotic initiation elongation factor 5A1 => HYPUSINE EUKARYOTIC INITIATION ELONGATION FACTOR 5A1
eukaryotic initiation elongation factor 5A1 + Spermidine => HYPUSINE EUKARYOTIC INITIATION ELONGATION FACTOR 5A1